Organism: Mus musculus
Source: PhosphoSitePlus regulatory sites

Modified sites with a known effect (1):
- Y15 phosphorylation: EKIGEGTyGTVFKAK | domain Pkinase | function: enzymatic activity, induced | process: cell differentiation, induced; transcription, induced; cytoskeletal reorganization; signaling pathway regulation | PMID 10896159; 18948252; 21813649; 33798451

Protein: Cdk5 (cyclin dependent kinase 5)
Protein type: Cell cycle regulation; EC 2.7.11.1; KINASE; Kinase, protein; Protein kinase, CMGC; Protein kinase, Ser/Thr (non-receptor)
UniProt: P49615
